Curated chemical-gene interactions, Comparative Toxicogenomics Database
Organism: Homo sapiens

The compound affects the methylation of gene:
- AHRR, CNTNAP2, CYP1A1, EXT1, GFI1, HLA-DPB2, MYO1G, RUNX1, TTC7B (PMID 22851337)

The compound results in increased phosphorylation of protein:
- AKT1 (PMID 22687995)
- STAT3 (PMID 31678612)

The compound results in decreased phosphorylation of protein:
- MAPK1, MAPK3 (PMID 31678612)

The compound results in increased expression of protein:
- CCND1 (PMID 31678612)

The compound results in decreased activity of protein:
- CYP1A2 (PMID 15916432)

The compound results in increased activity of protein:
- CYP1A2 (PMID 16203240)

Interactions in context:
- [Tobacco Smoke Pollution results in increased abundance of the compound] which affects the methylation of AGER gene (PMID 34009014)
- 2-(4-morpholinyl)-8-phenyl-4H-1-benzopyran-4-one inhibits the reaction [the compound results in increased phosphorylation of AKT1 protein] (PMID 22687995)
- [Tobacco Smoke Pollution results in increased abundance of the compound] which affects the methylation of BSG gene (PMID 34009014)
- the compound inhibits the reaction [Doxorubicin results in increased activity of CASP3 protein] (PMID 22687995)
- the compound inhibits the reaction [Doxorubicin results in increased activity of CASP7 protein] (PMID 22687995)
- CHRNA7 protein mutant form results in increased susceptibility to the compound (PMID 10082212)
- the compound binds to and results in increased activity of CHRNA7 protein (PMID 10082212)
- CYP2A6 gene mutant form results in decreased abundance of the compound (PMID 10668854)
- CYP2A6 gene SNP affects the chemical synthesis of the compound (PMID 29232328)
- CYP2A6 protein affects the chemical synthesis of the compound (PMID 23371292)
- [CYP2A6 protein affects the metabolism of Nicotine] which affects the chemical synthesis of the compound (PMID 23371292)
- CYP2A6 protein results in increased abundance of the compound (PMID 24305170)
- CYP2A6 protein results in increased chemical synthesis of the compound (PMID 10999944, 11259349, 11805739)
- CYP2A6 protein results in increased metabolism of the compound (PMID 12024803, 12406643, 12464242)
- [tryptamine results in decreased activity of CYP2A6 protein] which results in decreased abundance of the compound (PMID 22498344)
- CYP2B6 protein results in increased chemical synthesis of the compound (PMID 12488541)
- [diethyl phosphate co-treated with the compound co-treated with bis(2,3,3,3-tetrachloropropyl) ether co-treated with Mercury co-treated with Selenium] results in increased expression of DCX mRNA (PMID 37914285)
- [Tobacco Smoke Pollution results in increased abundance of the compound] which affects the methylation of DLGAP2 gene (PMID 34009014)
- [Tobacco Smoke Pollution results in increased abundance of the compound] which affects the methylation of FHIT gene (PMID 34009014)
- [Tobacco Smoke Pollution results in increased abundance of the compound] which affects the methylation of LINC00339 gene (PMID 34009014)
- [diethyl phosphate co-treated with the compound co-treated with bis(2,3,3,3-tetrachloropropyl) ether co-treated with Mercury co-treated with Selenium] results in increased expression of MAP2 mRNA (PMID 37914285)
- NAT1 gene polymorphism affects the abundance of the compound (PMID 25156213)
- NAT1 gene polymorphism affects the reaction [Tobacco Smoke Pollution results in increased abundance of the compound] (PMID 25156213)
- [NAT1 gene SNP affects the susceptibility to Tobacco Smoke Pollution] which results in increased abundance of the compound (PMID 31809667)
- [diethyl phosphate co-treated with the compound co-treated with bis(2,3,3,3-tetrachloropropyl) ether co-treated with Mercury co-treated with Selenium] results in increased expression of PAX6 mRNA (PMID 37914285)
- [Tobacco Smoke Pollution results in increased abundance of the compound] which affects the methylation of PRKG1 gene (PMID 34009014)
- [diethyl phosphate co-treated with the compound co-treated with bis(2,3,3,3-tetrachloropropyl) ether co-treated with Mercury co-treated with Selenium] results in increased expression of RBFOX3 mRNA (PMID 37914285)
- UGT1A4 protein results in increased glucuronidation of the compound (PMID 14570768, 16141602)
- UGT1A9 protein results in increased glucuronidation of the compound (PMID 16141602)

Effects on cell and tissue processes:
- the compound inhibits the reaction [TNF protein results in increased apoptotic process], in U937 Cells (PMID 8370474)
- [Tobacco Smoke Pollution results in increased abundance of the compound] which results in decreased behavior (PMID 36513211)
- the compound results in decreased cell cycle, in T-Lymphocytes (PMID 17984142)
- the compound affects cell population proliferation, in T-Lymphocytes (PMID 17984142)
- 1-(9-methyl-9-azabicyclo(3.3.1)non-3-yl)-1,3-dihydro-2H-indol-2-one affects the reaction [the compound affects cellular metabolic process], in Urinary Bladder, Cell Line, Tumor (PMID 31678612)
- the compound affects cellular metabolic process, in Urinary Bladder, Cell Line, Tumor (PMID 31678612)
- methyllycaconitine analog affects the reaction [the compound affects cellular metabolic process], in Urinary Bladder, Cell Line, Tumor (PMID 31678612)
- stattic affects the reaction [the compound affects cellular metabolic process], in Urinary Bladder, Cell Line, Tumor (PMID 31678612)
- the compound inhibits the reaction [4-(N-methyl-N-nitrosamino)-1-(3-pyridyl)-1-butanone results in increased cellular response to DNA damage stimulus], in Liver, Cell Line (PMID 25075717)
- the compound affects cholesterol metabolic process, in Serum (PMID 22421054)
- [Tobacco Smoke Pollution results in increased abundance of the compound] which results in decreased cognition (PMID 36513211)
- [Mercury co-treated with the compound co-treated with diethyl phosphate co-treated with Selenium co-treated with bis(2,3,3,3-tetrachloropropyl) ether] affects DNA methylation, in Pluripotent Stem Cells (PMID 26339649)
- the compound affects DNA methylation on cytosine within a CG sequence, in Blood, Leukocytes (PMID 24169490)
- the compound affects DNA methylation on cytosine within a CG sequence, in Fetal Blood (PMID 22851337)
- [Tobacco Smoke Pollution results in increased abundance of the compound] which affects DNA methylation on cytosine within a CG sequence, in Umbilical Cord, Fetal Blood, Blood Buffy Coat (PMID 34009014)
- [Mercury co-treated with the compound co-treated with diethyl phosphate co-treated with Selenium co-treated with bis(2,3,3,3-tetrachloropropyl) ether] results in decreased heterochromatin formation, in Pluripotent Stem Cells (PMID 26339649)
- [Tobacco Smoke Pollution results in increased abundance of the compound] which results in decreased memory (PMID 36513211)
- [diethyl phosphate co-treated with the compound co-treated with bis(2,3,3,3-tetrachloropropyl) ether co-treated with Mercury co-treated with Selenium] results in increased negative regulation of cell size, in Induced Pluripotent Stem Cells (PMID 37914285)
- [diethyl phosphate co-treated with the compound co-treated with bis(2,3,3,3-tetrachloropropyl) ether co-treated with Mercury co-treated with Selenium] results in increased positive regulation of neuron differentiation, in Induced Pluripotent Stem Cells (PMID 37914285)
- the compound affects regulation of DNA methylation, in Fetal Blood (PMID 22851337)
- [diethyl phosphate co-treated with the compound co-treated with bis(2,3,3,3-tetrachloropropyl) ether co-treated with Mercury co-treated with Selenium] results in increased regulation of DNA methylation, in Induced Pluripotent Stem Cells (PMID 37914285)

Compound: Cotinine (MeSH D003367)
